Relations of Homo sapiens beta-Casomorphin (1-6) in Recon X, through Pathway Commons
These relations were computed from reaction records, so a cited paper may support only one of the underlying steps.

beta-Casomorphin (1-6) reacts with L-isoleucine [PMID 10969042, 11815627].